Organism: Homo sapiens

Receptors in cell-cell communication lists:
- LTB4R2 (Leukotriene B4 receptor 2): listed by MetaLinksDB; metabolite activation

Ligand: 12(S)-Leukotriene B4